Equation: (4Z,15Z)-bilirubin IXalpha + NADP(+) = biliverdin IXalpha + NADPH + H(+)
Left side:
- (4Z,15Z)-bilirubin IXalpha [bilirubin(2−)]: CHEBI:57977; formula C33H34N4O6, charge -2; SMILES C=CC1=C(C)/C(=C/c2[nH]c(Cc3[nH]c(/C=C4\NC(=O)C(C)=C4C=C)c(C)c3CCC(=O)[O-])c(CCC(=O)[O-])c2C)NC1=O
- NADP(+) [NADP(3−)]: CHEBI:58349; formula C21H25N7O17P3, charge -3; SMILES NC(=O)c1ccc[n+]([C@@H]2O[C@H](COP(=O)([O-])OP(=O)([O-])OC[C@H]3O[C@@H](n4cnc5c(N)ncnc54)[C@H](OP(=O)([O-])[O-])[C@@H]3O)[C@@H](O)[C@H]2O)c1
Right side:
- biliverdin IXalpha [biliverdin(2−)]: CHEBI:57991; formula C33H32N4O6, charge -2; SMILES C=CC1=C(C)/C(=C/C2=N/C(=C\c3[nH]c(/C=C4\NC(=O)C(C)=C4C=C)c(C)c3CCC(=O)[O-])C(CCC(=O)[O-])=C2C)NC1=O
- NADPH [NADPH(4−)]: CHEBI:57783; formula C21H26N7O17P3, charge -4; SMILES NC(=O)C1=CN([C@@H]2O[C@H](COP(=O)([O-])OP(=O)([O-])OC[C@H]3O[C@@H](n4cnc5c(N)ncnc54)[C@H](OP(=O)([O-])[O-])[C@@H]3O)[C@@H](O)[C@H]2O)C=CC1
- H(+) [hydron]: CHEBI:15378; formula H, charge 1; SMILES [H+]
Reaction SMILES (left to right): C=CC1=C(C)/C(=C/C2=C(C)C(CCC(=O)[O-])=C(CC3=C(CCC(=O)[O-])C(C)=C(/C=C4\NC(=O)C(C)=C4C=C)N3)N2)NC1=O.NC(=O)C1=CC=C[N+]([C@@H]2O[C@H](COP(=O)([O-])OP(=O)([O-])OC[C@H]3O[C@@H](N4C=NC5=C4N=CN=C5N)[C@H](OP(=O)([O-])[O-])[C@@H]3O)[C@@H](O)[C@H]2O)=C1>>C=CC1=C(C)/C(=C/C2=N/C(=C\C3=C(CCC(=O)[O-])C(C)=C(/C=C4\NC(=O)C(C)=C4C=C)N3)C(CCC(=O)[O-])=C2C)NC1=O.NC(=O)C1=CN([C@@H]2O[C@H](COP(=O)([O-])OP(=O)([O-])OC[C@H]3O[C@@H](N4C=NC5=C4N=CN=C5N)[C@H](OP(=O)([O-])[O-])[C@@H]3O)[C@@H](O)[C@H]2O)C=CC1.[H+]
Status: approved, chemically balanced.

Enzymes curated in Swiss-Prot (3 proteins, 3 organisms):
- Homo sapiens (Human): BLVRA (P53004; physiological direction right-to-left; experimental; PMID:10858451, PMID:7929092, PMID:8424666, PMID:8631357)
- Rattus norvegicus (Rat): Blvra (P46844; experimental; PMID:1371282, PMID:8020496)
- Mus musculus (Mouse): Blvra (Q9CY64; by similarity)

Literature: PMID:4378982

Enzyme classification: EC 1.3.1.24, biliverdin reductase
Gene Ontology function: GO:0106277 biliverdin reductase (NADPH) activity
Cross-references: MetaCyc BILIVERDIN-REDUCTASE-RXN; MetaCyc BILIVERDIN-REDUCTASE-RXN; Reactome R-HSA-189384.6; KEGG R02393
Rhea entry RHEA:15793.
